Possible Homo sapiens genes, matched automatically to the figure's text: PHF8, HLA-B, TAP1, HLA-A, IRF7, IRF1, CCL5, BRAF, KRAS

Caption: A schematic model of the mechanism by which PHF8 promotes malignant phenotypes and immune escape of KRAS- or BRAF-mutant CRC cells. Briefly, PHF8 downregulates the expression of MHC and interferon regulatory genes. On the other hand, PHF8 upregulates PD-L1 by remodeling histone modifications within its promoter, thereby leading to immune escape. Similarly, PHF8 also upregulates the expression of KRAS, BRAF, and c-Myc by remodeling histone modifications within their promoters to activate the MAPK/ERK/c-Myc signaling pathway. Thus, PHF8 may be a potential therapeutic target for KRAS- or BRAF-mutant CRCs. In addition, c-Myc can upregulate PHF8 at the post-transcriptional levels by downregulating miR-22-3p, while PHF8 in turn promotes c-Myc expression to form a positive feedback loop, ultimately promoting the malignant phenotypes and immune escape of KRAS- or BRAF-mutant CRC cells. Red asterisk represents mutant KRAS or BRAF
Paper: Genome-wide CRISPR screening identifies PHF8 as an effective therapeutic target for KRAS- or BRAF-mutant colorectal cancers. Zhao Liu, et al. J Exp Clin Cancer Res. 2025;44(NA). PMC11853609, F9
Pathway figure: Schematic model of the mechanism by which PHF8 promotes malignant phenotypes and immune escape of KRAS- or BRAF-mutant CRC cells
